Kinetic measurements of one enzymatic reaction
Aeropyrum pernix: 6-phosphofructokinase (EC 2.7.1.11), APE_0012 (Q9YG89). Source: Sequence, expression, and characterization of the first archaeal ATP-dependent 6-phosphofructokinase, a non-allosteric enzyme related to the phosphofructokinase-B sugar kinase family, from the hyperthermophilic crenarchaeote Aeropyrum pernix (PMID 11797046).
  forward direction; rate law Michaelis-Menten; recombinant; pH 6.7, 85 °C; Km(Adenosine) 0.001 M, concentration(Adenosine) 0.0002 to 0.005 M, concentration(ATP) 0.002 M, Vmax 1.833e-05 katal g^-1
Bombyx mori: adenosine kinase (EC 2.7.1.20).
  forward direction; recombinant; pH 9, 30 °C; concentration(ATP) 0.0047 M, concentration(Adenosine) 0 to 0.004 M, Km(Adenosine) 2.2e-05 M, Vmax 0.00472 s^-1, concentration(unknown compound) 0.0184 mg/ml
Homo sapiens: adenosine kinase (EC 2.7.1.20).
  forward direction; rate law Michaelis-Menten; pH 6, 37 °C; concentration(ATP) 0.01 M, Vmax 1.108e-06 mol s^-1 g^-1, Km(Adenosine) 2.3e-06 M
Homo sapiens: adenosine kinase (EC 2.7.1.20), ADK (P55263). Source: Adenosine metabolism in human erythrocytes (PMID 5559973).
  forward direction; tissue erythrocyte; activated by Mg2+; rate law Michaelis-Menten; pH 5.7, 37 °C; concentration(ATP) 0 to 0.00125 M, Vmax 4.217e-10 to 6e-10 mol s^-1 g^-1, concentration(Mg2+) 0.0003 M, concentration(Adenosine) 5e-06 M, Km(ATP) 0.0004 M
  forward direction; tissue erythrocyte; activated by Mg2+; rate law Michaelis-Menten; pH 5.7, 37 °C; Vmax 5.133e-10 mol s^-1 g^-1, Km(Adenosine) 1.9e-06 M, concentration(Adenosine) 0 to 3.5e-05 M, concentration(ATP) 0.00125 M, concentration(Mg2+) 0.0003 M
  forward direction; tissue erythrocyte; rate law Competitive product inhibition; pH 5.7, 37 °C; Ki(AMP) 0.0004 M, concentration(Adenosine) 5e-06 M, concentration(ATP) 0.00125 M
  forward direction; tissue erythrocyte; inhibited by GDP; rate law Competitive inhibition; pH 5.7, 37 °C; concentration(ATP) 0.00125 M, Ki(GDP) 0.0014 M, concentration(Adenosine) 5e-06 M
  forward direction; tissue erythrocyte; inhibited by IMP; rate law Competitive inhibition; pH 5.7, 37 °C; concentration(ATP) 0.00125 M, concentration(Adenosine) 5e-06 M, Ki(IMP) 0.002 M
  forward direction; tissue erythrocyte; inhibited by Adenine; rate law Competitive inhibition; pH 5.7, 37 °C; concentration(ATP) 0.00125 M, Ki(Adenine) 0.008 M, concentration(Adenosine) 5e-06 M
  forward direction; tissue erythrocyte; inhibited by GMP; rate law Competitive inhibition; pH 5.7, 37 °C; concentration(ATP) 0.00125 M, Ki(GMP) 0.002 M, concentration(Adenosine) 5e-06 M
  forward direction; tissue erythrocyte; rate law Competitive product inhibition; pH 5.7, 37 °C; Ki(ADP) 0.0004 M, concentration(Adenosine) 5e-06 M, concentration(ATP) 0.00125 M
Leishmania donovani: adenosine kinase (EC 2.7.1.20).
  forward direction; rate law Michaelis-Menten; recombinant; 30 °C; kcat/Km(ATP) 2.85e+04 M^-1 s^-1, concentration(Mg2+) 0.0015 M, kcat 1.2 ± 0.1 s^-1, concentration(Adenosine) 5e-05 M, concentration(ATP) 0.001 M, Km(ATP) 4.2e-05 ± 4e-06 M
Leishmania donovani: adenosine kinase (EC 2.7.1.20), ADK (O96439). Source: Mutational analysis of the active-site residues crucial for catalytic activity of adenosine kinase from Leishmania donovani (PMID 15606359).
  forward direction; cofactor Mg2+; rate law Michaelis-Menten; recombinant; 30 °C; concentration(ATP) 0.001 M, kcat/Km(Adenosine) 7.167e+04 M^-1 s^-1, Km(Adenosine) 2e-05 ± 5e-06 M, kcat 1.433 ± 0.06667 s^-1, concentration(Mg2+) 0.0015 M, concentration(Adenosine) 5e-05 M
  forward direction; cofactor Mg2+
Mycobacterium tuberculosis: adenosine kinase (EC 2.7.1.20), adoK (A5U4N0). Source: Identification and characterization of a unique adenosine kinase from Mycobacterium tuberculosis (PMID 14594827).
  forward direction; activated by KCl; rate law Michaelis-Menten; pH 8, 37 °C; concentration(KCl) 0.01 M, Vmax 3e-06 mol s^-1 g^-1, Km(Adenosine) 8e-07 ± 8e-08 M, concentration(Adenosine) 0 to 2e-05 M, concentration(ATP) 0.005 M
  forward direction; rate law Michaelis-Menten; pH 8, 37 °C; Km(ATP) 0.0011 ± 0.00014 M, concentration(Adenosine) 2e-05 M, concentration(ATP) 0 to 0.005 M
  forward direction; inhibited by Iodotubercidin; rate law Competitive inhibition; pH 8, 37 °C; concentration(Adenosine) 2e-05 M, Ki(Iodotubercidin) 2.1e-07 ± 1e-07 M, concentration(ATP) 0.005 M
  forward direction; rate law Michaelis-Menten; pH 8, 37 °C; concentration(Adenosine) 0 to 2e-05 M, Vmax 1e-06 mol s^-1 g^-1, Km(Adenosine) 3.4e-06 M, concentration(ATP) 0.005 M

Reaction: ATP + Adenosine <-> ADP + AMP (SABIO-RK)